# FabR - Moraxellaceae

Organism: Moraxellaceae
Source: RegPrecise 3
Regulator type: Transcription factor
Regulation mode: repressor
Genomes: Acinetobacter sp. ADP1 (4 genes); Acinetobacter baumannii AB0057 (4 genes)
Most common sites: TATATACATGTGTATAAT, ATTATACACATGTATATA, ACTATACAACTGTATTTT, TCTATACATTTGTATTTT

Regulated gene orthologs, most conserved first:
- hyIII (COG1272: Predicted membrane protein hemolysin III homolog): 2 of 2 genomes (ACIAD2996, AB57_3363)
- desC (Flavodoxin reductases (ferredoxin-NADPH reductases) family 1): 2 of 2 genomes (ACIAD1207, AB57_2886)
- desB (Acyl-CoA delta-9-desaturase, DesB): 2 of 2 genomes (ACIAD1208, AB57_2885)
- fabR2 (Unsaturated fatty acid biosythesis repressor FabR, TetR family): 2 of 2 genomes (ACIAD1206, AB57_2890)

Biological process: Fatty acid biosynthesis
Effector: Unsaturated acyl-CoA; Unsaturated acyl-ACP
Regulator family: TetR
